(R)-2-hydroxy-fatty-acid dehydrogenase
Rhea reaction RHEA:15949

Enzyme classification: EC 1.1.1.98, (R)-2-hydroxy-fatty-acid dehydrogenase
Equation: (R)-2-hydroxyoctadecanoate + NAD(+) = 2-oxooctadecanoate + NADH + H(+)
Left side:
- (R)-2-hydroxyoctadecanoate: CHEBI:57562; formula C18H35O3, charge -1; SMILES CCCCCCCCCCCCCCCC[C@@H](O)C(=O)[O-]
- NAD(+) [NAD(1−)]: CHEBI:57540; formula C21H26N7O14P2, charge -1; SMILES NC(=O)c1ccc[n+]([C@@H]2O[C@H](COP(=O)([O-])OP(=O)([O-])OC[C@H]3O[C@@H](n4cnc5c(N)ncnc54)[C@H](O)[C@@H]3O)[C@@H](O)[C@H]2O)c1
Right side:
- 2-oxooctadecanoate: CHEBI:17162; formula C18H33O3, charge -1; SMILES CCCCCCCCCCCCCCCCC(=O)C(=O)[O-]
- NADH [NADH(2−)]: CHEBI:57945; formula C21H27N7O14P2, charge -2; SMILES NC(=O)C1=CN([C@@H]2O[C@H](COP(=O)([O-])OP(=O)([O-])OC[C@H]3O[C@@H](n4cnc5c(N)ncnc54)[C@H](O)[C@@H]3O)[C@@H](O)[C@H]2O)C=CC1
- H(+) [hydron]: CHEBI:15378; formula H, charge 1; SMILES [H+]
Reaction SMILES (left to right): CCCCCCCCCCCCCCCC[C@@H](O)C(=O)[O-].NC(=O)C1=CC=C[N+]([C@@H]2O[C@H](COP(=O)([O-])OP(=O)([O-])OC[C@H]3O[C@@H](N4C=NC5=C4N=CN=C5N)[C@H](O)[C@@H]3O)[C@@H](O)[C@H]2O)=C1>>CCCCCCCCCCCCCCCCC(=O)C(=O)[O-].NC(=O)C1=CN([C@@H]2O[C@H](COP(=O)([O-])OP(=O)([O-])OC[C@H]3O[C@@H](N4C=NC5=C4N=CN=C5N)[C@H](O)[C@@H]3O)[C@@H](O)[C@H]2O)C=CC1.[H+]
Status: approved, chemically balanced.
Gene Ontology function: GO:0047049 (R)-2-hydroxy-fatty acid dehydrogenase (NAD+) activity
Cross-references: MetaCyc 1.1.1.98-RXN; KEGG R03021

Literature: PMID:5443694
